Reaction: 2-deoxy-D-ribose 1,5-bisphosphate + 3 H(+) + (2R)-3-phosphoglycerate = Glyceric acid 1,3-biphosphate + 2-deoxy-D-ribose 5-phosphate
Mass and charge balanced.
Compounds:
- 2-deoxy-D-ribose 1,5-bisphosphate (MNXM1107188; chebi:28767), C5H12O10P2, charge 0, SMILES O=P(O)(O)OC[C@H]1OC(OP(=O)(O)O)C[C@@H]1O
- H(+) (MNXM1; mnx:PROTON), H, charge 1, SMILES [H+]
- (2R)-3-phosphoglycerate (MNXM727604; chebi:58272), C3H4O7P, charge -3, SMILES O=C([O-])[C@H](O)COP(=O)([O-])[O-]
- Glyceric acid 1,3-biphosphate (MNXM1364465; chebi:89363), C3H8O10P2, charge 0, SMILES O=C(OP(=O)(O)O)C(O)COP(=O)(O)O
- 2-deoxy-D-ribose 5-phosphate (MNXM732593; chebi:16132), C5H11O7P, charge 0, SMILES O=CC[C@H](O)[C@H](O)COP(=O)(O)O

The same reaction in each source database:
- SABIO-RK: Glycerate 1,3-bisphosphate + 2-Deoxy-D-ribose 5-phosphate = Glycerate 3-phosphate + 2-Deoxy-D-ribose 1,5-bisphosphate

Names: glucose-1,6-bisphosphate synthase
EC numbers: 2.7.1.106 (glucose-1,6-bisphosphate synthase)
Source identifiers: SABIO-RK 14926
MetaNetX MNXR172732
